Type: protein
Organism: Homo sapiens

Curated causal relations that act on it:
- MYLK (Myosin light chain kinase, smooth muscle) up-regulates [this protein] by phosphorylation.
  Evidence (PMID 10092231; Homo sapiens, HeLa cell, kidney): Cytoskeletal dynamics are primarily modulated by interactions of actin and myosin ii that are regulated by myosin light chain kinase (mlck)-mediated phosphorylation of the regulatory myosin light chain (mlc).

Regulated entity: MYL6B
Identifier: P14649
Protein name: Myosin light chain 6B